A biochemical reaction

[Equation]
(R)-(Indol-3-yl)lactate + NAD+ <=> Indolepyruvate + NADH + H+

[Compounds]
NAD+ (C00003, C21H28N7O14P2)
NADH (C00004, C21H29N7O14P2)
H+ (C00080, H)
Indolepyruvate (C00331, C11H9NO3)
(R)-(Indol-3-yl)lactate (C22006, C11H11NO3)

[Substrate-product pairs]
Indolepyruvate / (R)-(Indol-3-yl)lactate (RC00031)

[Pathways]
Tryptophan metabolism (map00380)
Metabolic pathways (map01100)

Name of this reaction: (R)-(indol-3-yl)lactate:NAD+ oxidoreductase
KEGG reaction R12256

[Enzymes]
1.1.1.223 isopiperitenol dehydrogenase (EC 1.1.1.110)

[Orthologs]
aromatic 2-oxoacid reductase (fldH, K23109)
